The colonocytes showing how deficiency in intestinal CaSR results in increased gut permeability and inflammation
The Extracellular Calcium-Sensing Receptor in the Intestine: Evidence for Regulation of Colonic Absorption, Secretion, Motility, and Immunity. Lieqi Tang, et al. Front Physiol. 2016;7:245. PMC4914593, F2

Schematic representation of the colonocytes showing how deficiency in intestinal CaSR results in increased gut permeability and inflammation. Central panel, illustrates a current model of self-amplifying pathway for intestinal disease (Turner, ) where a small amount of luminal bacteria or bacteria-derived molecules pass across the epithelium to activate lamina propria immune cells, leading to secretion of proinflammatory cytokines (e.g., TNFα) and subsequent activation of their receptors (e.g., TNFR) in the epithelium. The latter increases MLCK transcription and activity and phosphorylation of myosin light chain (MLC), resulting in increased contractility of perijunctional actin-myosin ring and increased epithelial permeability. The consequences are greater access leakage of luminal materials, greater immune activation, and even greater barrier defects. The presence of CaSR ligands and signals limits amplifying of this cascade through activation of phosphodiesterase (PDE) (Geibel et al., ) and inhibition of MLCK (Cheng et al., ), leading to MLC dephosphorylation and barrier stabilization. Thus, in the presence of intact CaSR signaling, as in CaSR+∕+ mice, immune tolerance or only low-grade inflammation is seen (Right panel). However, in the absence of CaSR signal, as in CaSR−∕− mice, the limiting of this cascade amplification is lost, leading to immune activation and uncontrolled inflammation (Macleod, ; Cheng et al., ) (Left panel).

Text mining of the figure suggests these Homo sapiens genes: PDE10A, PDE9A, MLC1, PDE6B, PDE6C, PDE6A, PDE4D, TNF, CASR, PDE1B, PDE7B, PDE11A, PDE7A, PDE4C, TNFRSF1A, PDE3A, PDE8B, PDE1A, PDE4B, PDE8A, PDE3B, PDE4A, PDE1C, PDE2A
